Muscle Contraction
Signalling relations curated in SPIKE. Organism: Homo sapiens.

- Upstream: Myosin (muscle) activates (+) Muscle Contraction by indirect [Horowitz 1996, PMID 8874491] [Sweeney 1993, PMID 8388631] [Hartshorne 1989, PMID 2694808]